# Pyruvate oxime
KEGG compound C02193
Also called: Pyruvic oxime; 2-(Hydroxyimino)propanoate

[Properties]
  Formula: C3H5NO3
  Exact mass: 103.0269
  Mol weight: 103.0767

[Reactions]
  Pyruvate oxime + Acetone <=> Pyruvate + Acetone oxime (R03796, EC 2.6.3.1)

[Cross-references]
  PubChem: 5262
  ChEBI: 15730
  NIKKAJI: J697.343D
